leukotriene C4 + H2O = leukotriene F4 + glycine
Rhea reaction RHEA:50740

Participants:
- leukotriene C4 [leukotriene C4(2−)]: CHEBI:57973; formula C30H45N3O9S, charge -2; SMILES CCCCC/C=C\C/C=C\C=C\C=C\[C@@H](SC[C@H](NC(=O)CC[C@H]([NH3+])C(=O)[O-])C(=O)NCC(=O)[O-])[C@@H](O)CCCC(=O)[O-]
- H2O [water]: CHEBI:15377; formula H2O, charge 0; SMILES O
- leukotriene F4 [leukotriene F4(2−)]: CHEBI:133618; formula C28H42N2O8S, charge -2; SMILES CCCCC/C=C\C/C=C\C=C\C=C\[C@@H](SC[C@H](NC(=O)CC[C@H]([NH3+])C(=O)[O-])C(=O)[O-])[C@@H](O)CCCC(=O)[O-]
- glycine [glycine zwitterion]: CHEBI:57305; formula C2H5NO2, charge 0; SMILES [NH3+]CC(=O)[O-]
Reaction SMILES (left to right): CCCCC/C=C\C/C=C\C=C\C=C\[C@@H](SC[C@H](NC(=O)CC[C@H]([NH3+])C(=O)[O-])C(=O)NCC(=O)[O-])[C@@H](O)CCCC(=O)[O-].[H]O[H]>>CCCCC/C=C\C/C=C\C=C\C=C\[C@@H](SC[C@H](NC(=O)CC[C@H]([NH3+])C(=O)[O-])C(=O)[O-])[C@@H](O)CCCC(=O)[O-].[NH3+]CC(=O)[O-]
Status: approved, chemically balanced.

Enzymes curated in Swiss-Prot (4 proteins, 4 organisms):
- Bos taurus (Bovine): CPA1, Carboxypeptidase A1 (P00730; physiological direction left-to-right; experimental; PMID:12729612)
- Homo sapiens (Human): CPA1, Carboxypeptidase A1 (P15085; physiological direction left-to-right; by similarity)
- Rattus norvegicus (Rat): Cpa1, Carboxypeptidase A1 (P00731; physiological direction left-to-right; by similarity)
- Sus scrofa (Pig): CPA1, Carboxypeptidase A1 (P09954; physiological direction left-to-right; by similarity)

Literature: PMID:12729612
